cypermethrin
Syncerus, Comparative Toxicogenomics Database, MeSH C017160

Cypermethrin results in decreased activity of protein:
- ACHE (PMID 2365420)
